Organism: Bacteroides ovatus ATCC 8483
Source: RegPrecise 3
Regulator type: Transcription factor
Regulation mode: activator
Size: 4 genes in 1 operons
Method: comparative genomics reconstruction; positions are relative to the first gene's start codon

Regulated operons:
Operon BT2159-BT2158-BT2157-BT2156
  Sites: ATCTACATTTTTT at -206 (score 5.5); ATCTACATAAAGT at -139 (score 5.5)
  BT2159 (BACOVA_03187): Predicted dehydrogenase
  BT2158 (BACOVA_03188): Predicted dehydrogenase
  BT2157 (BACOVA_03189): Predicted secreted glycosyl hydrolase
  BT2156 (BACOVA_03190): Predicted sugar phosphate isomerase/epimerase

Regulon: SusR4 regulon
Biological process: Polysaccharides utilization
Regulator family: [Other]
Regulator locus tag: BACOVA_03186
Regulog: SusR4 - Bacteroidaceae
